COX6B1: pathway-derived functional interactions
Reactome functional interaction network. Organism: Homo sapiens.

- COX6B1 inhibits (-) and is acted on by [activation, inhibition] HIGD1C.
- COX6B1 is acted on by [activation] HIGD1A, HIGD2A, RAB5IF.
- COX6B1 is functionally linked, without direction, to [catalysis, inhibition] CYCS.
- COX6B1 is functionally linked, without direction, to [same complex, same reaction, shared input] COX4I1, COX4I2, COX5A, COX6A1, COX6A2, COX6C, COX7A1, COX7A2, COX7A2L, COX7B, COX7C, COX8A, COX8C, MT-CO1, MT-CO2, MT-CO3, NDUFA4.
- COX6B1 is functionally linked, without direction, to [same complex, same reaction] COX5B.
- COX6B1 is functionally linked, without direction, to [same reaction] COX6B2.
- COX6B1 is functionally linked, without direction, to [shared input] CMC1, COA1, COA3, COX14, SMIM20, SURF1.